MNXR129557: beta-lactamase

Reaction: Asparenomycin A (MNXM735959) + H2O (WATER) = Substituted beta-amino acid (MNXM740674)
Not balanced or not checked.
Compounds:
- Asparenomycin A (MNXM735959; chebi:81062), C14H16N2O6S, charge 0, SMILES CC(=O)N/C=C/S(=O)C1=C(C(=O)O)N2C(=O)/C(=C(\C)CO)[C@H]2C1
- H2O (WATER; mnx:WATER), H2O, charge 0, SMILES [H]O[H]
- Substituted beta-amino acid (MNXM740674; sabiorkM:6865)
EC numbers: 3.5.2.6 (beta-lactamase)

The same reaction in each source database:
- SABIO-RK 10250: H2O + Asparenomycin A = Substituted beta-amino acid
